# 2-Iminopropanoate
KEGG compound C20904

Properties:
* Formula: C3H5NO2
* Exact mass: 87.0320
* Mol weight: 87.08

Reactions:
* 2-Iminopropanoate + H2O <=> Pyruvate + Ammonia (R11099, EC 3.5.99.10, 4.1.99.1)
* Dehydroalanine <=> 2-Iminopropanoate (R11100, EC 4.1.99.1, 4.1.99.2)

Cross-references:
* PubChem: 254741367
* PDB-CCD: NAK[PDBj]
